Stx4a
Organism: Mus musculus

Ligands in cell-cell communication lists:
Txlna (Alpha-taxilin): listed by LIANA mouse consensus